GNB1, GNGT1

Organism: Homo sapiens

Subunits
Guanine nucleotide-binding protein G(I)/G(S)/G(T) subunit beta-1 (GNB1, UniProt P62873). Guanine nucleotide-binding proteins (G proteins) are involved as a modulator or transducer in various transmembrane signaling systems. The beta and gamma chains are required for the GTPase activity, for replacement of GDP by GTP, and for G protein-effector interaction.
Guanine nucleotide-binding protein G(T) subunit gamma-T1 (GNGT1, UniProt P63211). Guanine nucleotide-binding proteins (G proteins) are involved as a modulator or transducer in various transmembrane signaling systems. The beta and gamma chains are required for the GTPase activity, for replacement of GDP by GTP, and for G protein-effector interaction.

Regulation
C-X-C chemokine receptor type 4 activates (+) GNB1, GNGT1
GNB1, GNGT1 activates (+) GTPase HRas
GNB1, GNGT1 activates (+) Phosphatidylinositol 4-phosphate 3-kinase C2 domain-containing subunit gamma
GNB1, GNGT1 activates (+) PI3K